Nme1: innate immunity interactions
Curated in InnateDB. Organism: Mus musculus.

RORA interacts with Nme1 (physical association). two hybrid, PMID 8858107